acetonitrile
Bos taurus, Comparative Toxicogenomics Database, MeSH C032159

Acetonitrile affects the activity of protein:
- CTRB1 (PMID 11162681)

Effects on cell and tissue processes:
- acetonitrile results in decreased tissue homeostasis, in Bronchi, Respiratory Mucosa (PMID 35033595)
